Central role of T lymphocytes in acquired immunity
Immunomodulatory Effects of Flavonoids: Possible Induction of T CD4+ Regulatory Cells Through Suppression of mTOR Pathway Signaling Activity. Aysooda Hosseinzade, et al. Front Immunol. 2019;10:51. PMC6366148, Figure 1

The central role of T lymphocytes in acquired immunity. Acquired immune cells, notably lymphocytes, recognize pathogens specifically and respond to them, according to their nature. T helper lymphocytes secrete various cytokines which are able to activate different immune cells including acquired and innate cells. The various Th subsets rely on different signaling pathways, but all effector subsets upregulate glycolysis. Among differentiated Th cells, T regulatory cells are the only non-glycolytic cells; effector subsets use different signaling molecules, however, all are glycolytic.

Automatic matches of the figure's words to Homo sapiens gene names (unchecked): HIF1A, EPAS1, PRKAG3, ARNT, PRKAA2, PRKAB1, PRKAB2, PRKAG1, PRKAG2, ARNT2, HIF3A, MTOR, NELFCD, MLST8, MAPKAP1, RICTOR, RPTOR, PRKAA1
